Curated chemical-gene interactions, Comparative Toxicogenomics Database
Organism: Rattus norvegicus

The compound results in increased expression of mRNA:
- Gsta1, Nqo1 (PMID 11008122)

Compound: benzo(a)pyrene-3,6-quinone (MeSH C018003)
